# ADP-ribose 1''-phosphate phosphatase (gene POA1, UniProt A6QXU0, HMDBP12365)

Organism: Histoplasma mississippiense
EC: 3.1.3.84
Specific function: Highly specific phosphatase involved in the metabolism of ADP-ribose 1''-phosphate (Appr1p) which is produced as a consequence of tRNA splicing.
Domains: A1pp; (PF01661)

## Gene Ontology
Molecular function: phosphoprotein phosphatase activity

## References
PMID 19717792